NF-KB Non Canonical
Organism: Homo sapiens
SIGNOR pathway: SIGNOR-NFKBNCView

The non-canonical pathway engaged by members of the TNF-like family of cytokines is responsible for the activation of p100/RelB complexes and occurs during the development of lymphoid organs responsible for the generation of B and T lymphocytes. This pathway utilizes an IKK complex that comprises two IKKalpha subunits, but not NEMO. Activated CHUK/IKKA homodimer phosphorylates NFKB2/p100 associated with RelB, inducing its proteolytic processing to NFKB2/p52 and the formation of NF-kappa-B RelB-p52 complexes.

Causal relations, from stimulus to outcome:
CHUK (Inhibitor of nuclear factor kappa-B kinase subunit alpha) is a component of IKK-complex (complex).
  Evidence (PMID 20300203; Homo sapiens): The kinase(s) responsible for the phosphorylation of the ikb inhibitors remained elusive for many years, until the biochemical purification of a cytoplasmic high-molecular weight complex migrating around 700900 kda and containing two related catalytic subunits, ikkalfa and ikkbeta.

CD40LG (CD40 ligand) up-regulates the activity of CD40 by binding.
  Evidence (PMID 19426221; Homo sapiens, T-lymphocyte, RAMOS cell): Ramos cells were mixed with increasing numbers of transfected cells that expressed cd70 (cd27l) or cd154 (cd40l), both of which are expressed by activated t cells, in the presence of anti-igm ab. Cd27 ligation as well as cd40 ligation inhibited bcr-mediated apoptosis in a dose-dependent manner .cd40 binds its ligand cd40l.
  Evidence (PMID 12324477; Homo sapiens, B-lymphocyte): Ramos cells were mixed with increasing numbers of transfected cells that expressed cd70 (cd27l) or cd154 (cd40l), both of which are expressed by activated T cells, in the presence of anti-igm ab. Cd27 ligation as well as cd40 ligation inhibited bcr-mediated apoptosis in a dose-dependent manner. cd40 binds its ligand cd40l.

LTB (Lymphotoxin-beta) up-regulates the activity of LTBR by binding.
  Evidence (PMID 7995952; Homo sapiens, T-lymphocyte, ovary): These experiments point toward the lt-alpha 1/beta 2 complex as the predominant membrane form of lt on the lymphocyte surface, and this complex is the primary ligand for the lt-beta receptor.

TNFSF13B (Tumor necrosis factor ligand superfamily member 13B) up-regulates the activity of TNFRSF13C by binding.
  Evidence (PMID 15851487; Homo sapiens, T-lymphocyte): Baff specifically binds baff receptor
  Evidence (PMID 15644327; Homo sapiens, B-lymphocyte): Baff interacts with baff receptor (baffr).

SCF-betaTRCP (complex: SKP1, CUL1, BTRC) up-regulates the activity of NFKB2 by ubiquitination.
  Evidence (PMID 14676825; Homo sapiens, HeLa cell): Mechanism of processing of the nf-kappa b2 p100 precursor: identification of the specific polyubiquitin chain-anchoring lysine residue and analysis of the role of nedd8-modification on the scf(beta-trcp) ubiquitin ligase.

CD40 (Tumor necrosis factor receptor superfamily member 5) up-regulates the activity of TRAF3 by binding.
  Evidence (PMID 18635759; Homo sapiens): Cd40, a tumor necrosis factor receptor (tnfr) family member, forms a complex containing adaptor molecules traf2 and traf3.

CD40 up-regulates the activity of TRAF2 by binding.
  Evidence (PMID 18635759; Homo sapiens, B-lymphocyte): Cd40, a tumor necrosis factor receptor (tnfr) family member, forms a complex containing adaptor molecules traf2 and traf3.

LTBR (Tumor necrosis factor receptor superfamily member 3) up-regulates the activity of TRAF2 by binding.
  Evidence (PMID 12571250; Homo sapiens, HEK-293 cell): Endogenous association of traf2, traf3, ciap1, and smac with lymphotoxin beta receptor reveals a novel mechanism of apoptosis.

LTBR up-regulates B_cell_maturation (phenotype) (indirect).
  Evidence (PMID 17633025; Homo sapiens): The lymphotoxin-beta receptor (ltbetar, tnfrsf3) signaling pathway activates gene transcription programs and cell death important in immune development and host defense.

NFKB2 (Nuclear factor NF-kappa-B p100 subunit) up-regulates the activity of RELB by binding.
  Evidence (PMID 19098713; Homo sapiens): The map3k14-activated chuk/ikka homodimer phosphorylates nfkb2/p100 associated with relb, inducing its proteolytic processing to nfkb2/p52 and the formation of nf-kappa-b relb-p52 complexes. The nf-kappa-b heterodimeric relb-p52 complex is a transcriptional activator.

TNFRSF13C (Tumor necrosis factor receptor superfamily member 13C) destabilizes TRAF3 by binding.
  Evidence (PMID 20889926; Homo sapiens, B-lymphocyte, lymphoma cell): Activation of br3 induces recruitment and degradation of traf3.

TNFRSF13C up-regulates B_cell_maturation (phenotype) (indirect).
  Evidence (PMID 24432023; Homo sapiens, B-lymphocyte): Non-canonical nf-kb signaling initiated by baff influences b cell biology at multiple junctures.

RELB (Transcription factor RelB) up-regulates B_cell_maturation (phenotype) (indirect).
  Evidence (PMID 26385063; Homo sapiens): We have shown here for the first time the role of RelB on lymphocyte development in humans. In the absence of RelB, B cells development is arrested, resulting in poor production of immunoglobulins and specific antibodies.

TRAF2 (TNF receptor-associated factor 2) destabilizes MAP3K14 by ubiquitination.
  Evidence (PMID 20651737; Homo sapiens): Under resting conditions cellular inhibitor of apoptosis (ciap) proteins target nuclear factor-kb (nf-kb)-inducing kinase (nik) for ubiquitylation and proteasomal degradation.

TRAF2 up-regulates the activity of BIRC2 by binding.
  Evidence (PMID 18621737; Homo sapiens, fibrosarcoma cell): Through its death domain and amino-terminal region, tradd recruits rip1 (receptor-interacting protein), traf2, and through its interaction with traf2, c-iap1 and c-iap2.
  Evidence (PMID 8548810; Homo sapiens): The c-iaps associate with traf1 and traf3

TRAF2 up-regulates the activity of MAP3K14 by binding.
  Evidence (PMID 9020361; Homo sapiens): NIK binds to Traf2 and stimulates NF-kappaB activity.

TRAF2 destabilizes MAP3K14 by binding.
  Evidence (PMID 15084608; Mus musculus, lymphoma cell): We report here that one important mechanism of nik regulation is through its dynamic interaction with the tumor necrosis factor receptor-associated factor 3 (traf3). Traf3 physically associates with nik via a specific sequence motif located in the n-terminal region of nik; this molecular interaction appears to target nik for degradation by the proteasome.

TRAF3 (TNF receptor-associated factor 3) destabilizes MAP3K14 by binding.
  Evidence (PMID 15084608; Mus musculus): Traf3 is physically associated with nik via a specific sequence motif located in the n-terminal region of nik; this molecular interaction appears to target nik for degradation by the proteasome.

TRAF3 destabilizes MAP3K14 by ubiquitination.
  Evidence (PMID 26085207; Homo sapiens): TRAF2 and TRAF3 mediate NIK ubiquitination by forming a complex with the E3 ligase cIAP (cIAP1 or cIAP2). We demonstrated further that TRAF3 mediates the degradation of NIK and thereby serves as a pivotal negative regulator of noncanonical NF-kappaB signaling.

BIRC2 (Baculoviral IAP repeat-containing protein 2) destabilizes TRAF2 by ubiquitination.
  Evidence (PMID 20651737; Homo sapiens): Engagement of cd40 with its ligand cd40l results in the recruitment of the TRAF3/TRAF2/cIAP Complex to the receptor. At the receptor, traf3 undergoes ciap-dependent k48-linked polyubiquitylation (ub) that targets it for proteasomal degradation. In the absence of traf3, nik protein levels accumulate as it can no longer be recruited to the TRAF2/cIAP Complex.
  Evidence (PMID 18997794; Homo sapiens, HEK-293 cell): Traf3-binding receptors stabilize nik by activating ciap-dependent degradation of traf2 and traf3.

BIRC2 destabilizes BIRC2 by ubiquitination.
  Evidence (PMID 14960576; Homo sapiens, HeLa cell): Ciap1 and ciap2 undergo autoubiquitination and degradation upon binding to the iap antagonist second mitochondrial activator of caspases (smac)/direct iap-binding protein with low pi (diablo), which is released from the mitochondria.

MAP3K14 (Mitogen-activated protein kinase kinase kinase 14) up-regulates the activity of NFKB2 by phosphorylation at Ser870 (KEDSAYGsQSVEQEA), Ser866 (TAEVKEDsAYGSQSV).
  Evidence (PMID 11239468; Homo sapiens, HEK-293 cell): NIK-induced p100 processing requires phosphorylation of p100 at serines 866 and 870

MAP3K14 up-regulates the activity of MAP3K14 by phosphorylation.
  Evidence (PMID 20651737; Homo sapiens): As nik levels increase, nik presumably becomes activated by autophosphorylation (p).

MAP3K14 up-regulates the activity of CHUK by phosphorylation at Ser176 (AKDVDQGsLCTSFVG), Ser180 (DQGSLCTsFVGTLQY); target in IKK-complex.
  Evidence (PMID 9520446; Homo sapiens): Nf-kappab-inducing kinase activates ikk-alpha by phosphorylation of ser-176. Nik preferentially phosphorylates ikk-alpha over ikk-beta, leading to the activation of ikk-alpha kinase activity; the accumulated nik phosphorylates ikkalfa.
  Evidence (PMID 9520446; Homo sapiens): NIK preferentially phosphorylates ikk-alpha over ikk-beta, leading to the activation of ikk-alpha kinase activity; the accumulated nik phosphorylates ikkalfa.
  Evidence (PMID 20651737; Homo sapiens): Once activated by autophosphorylation, nik activates ikkalpha, which in turn phosphorylates nf-kb2. This stimulates limited proteasome-mediated proteolysis of nf-kb2 to p52. Removal of the carboxy-terminal ankyrin repeats from nf-kb2 releases the p52/RELB heterodimer, allowing its translocation to the nucleus where it instigates the expression of nf-kb target genes.

MAP3K14 up-regulates IKK-complex (complex) by phosphorylation.
  Evidence (PMID 9520446; Homo sapiens): Nf-kappab-inducing kinase activates ikk-alpha by phosphorylation of ser-176.Nik preferentially phosphorylates ikk-alpha over ikk-beta, leading to the activation of ikk-alpha kinase activity; the accumulated nik phosphorylates ikkalfa.

CHUK up-regulates the activity of NFKB2 by phosphorylation at Ser866 (TAEVKEDsAYGSQSV), Ser870 (KEDSAYGsQSVEQEA).
  Evidence (PMID 15084608; Mus musculus, lymphoma cell): Ikkalfa phosphorylates p100, leading to its proteasomal processing to p52.

CHUK destabilizes MAP3K14 by phosphorylation at Thr559 (TGDYIPGtETHMAPE).
  Evidence (PMID 20501937; Homo sapiens, B-lymphocyte): Upon activation by nik, ikkalfa phosphorylates nik, triggering its proteolysis.

IKK-complex (complex: IKBKB, CHUK, IKBKG) down-regulates IKK-complex (complex) by phosphorylation.
  Evidence (PMID 10195894; Homo sapiens): Once activated, ikkbeta autophosphorylated at a carboxyl-terminal serine cluster. Such phosphorylation decreased ikk activity and may prevent prolonged activation of the inflammatory response

Genes: BIRC2, BTRC, CD40, CD40LG, CHUK, CUL1, IKBKB, IKBKG, LTB, LTBR, MAP3K14, NFKB2, RELB, SKP1, TNFRSF13C, TNFSF13B, TRAF2, TRAF3